[CysO sulfur-carrier protein]-thiocarboxylate-dependent cysteine synthase
Rhea reaction RHEA:48740

Enzyme classification: EC 2.5.1.113, [CysO sulfur-carrier protein]-thiocarboxylate-dependent cysteine synthase
Equation: [CysO sulfur-carrier protein]-C-terminal-Gly-aminoethanethioate + O-phospho-L-serine + H(+) = [CysO sulfur-carrier protein]-Gly-NH-CH2-C(O)-S-L-Cys + phosphate
Participants:
- [CysO sulfur-carrier protein]-C-terminal-Gly-aminoethanethioate: GENERIC:19917; reactive part C-terminal N-glycylaminoethanethioate residue (CHEBI:232372)
- O-phospho-L-serine [O-phosphonato-L-serine(2−)]: CHEBI:57524; formula C3H6NO6P, charge -2; SMILES [NH3+][C@@H](COP(=O)([O-])[O-])C(=O)[O-]
- H(+) [hydron]: CHEBI:15378; formula H, charge 1; SMILES [H+]
- [CysO sulfur-carrier protein]-Gly-NH-CH2-C(O)-S-L-Cys: GENERIC:12207; reactive part C-terminal Gly-NH-CH(2)-C(O)S-L-Cys (CHEBI:90783)
- phosphate [hydrogenphosphate]: CHEBI:43474; formula HO4P, charge -2; SMILES O=P([O-])([O-])O
Reaction SMILES (left to right): *NCC(=O)NCC(=O)[S-].[NH3+][C@@H](COP(=O)([O-])[O-])C(=O)[O-].[H+]>>*NCC(=O)NCC(=O)SC[C@H]([NH3+])C(=O)[O-].O=P([O-])([O-])O
Status: approved, chemically balanced.
Cross-references: MetaCyc RXN-14566; KEGG R10610

Enzymes curated in Swiss-Prot (3 proteins, 3 organisms):
- Mycobacterium tuberculosis (strain ATCC 25618 / H37Rv): cysM, O-phosphoserine sulfhydrylase (P9WP53; experimental; PMID:18799456, PMID:18842002, PMID:19101553)
- Mycobacterium bovis (strain ATCC BAA-935 / AF2122/97): cysM, O-phosphoserine sulfhydrylase (P63874; by similarity)
- Mycobacterium tuberculosis (strain CDC 1551 / Oshkosh): cysM, O-phosphoserine sulfhydrylase (P9WP52; by similarity)

Literature: PMID:18842002, PMID:18771296, PMID:18799456, PMID:19101553
